Organism: Escherichia coli K-12 MG1655
Location: Cell inner membrane; Multi-pass membrane protein
General function: Involved in anaerobic electron transport chain
Specific function: Terminal reductase during anaerobic growth on various sulfoxide and N-oxide compounds. The C subunit anchors the other two subunits to the membrane and stabilize the catalytic subunits

Reactions
Dimethyl sulfoxide + Menaquinol 8 => Dimethyl sulfide + Water + Menaquinone 8
Menaquinol 8 + Selenocystathionine => Water + Menaquinone 8 + Selenite

Metabolites
Dimethyl sulfide; Dimethyl sulfoxide; Hydrogen ion; Menaquinol 8; Selenite; Selenocystathionine; Trimethylamine; Trimethylamine N-Oxide; Water

Gene Ontology
Component: cell part; integral to membrane; intrinsic to membrane; membrane part
Process: anaerobic electron transport chain; cellular metabolic process; electron transport chain; generation of precursor metabolites and energy; metabolic process; respiratory electron transport chain

References
PMID 9097039, PMID 9278503, PMID 16738553

Protein: Anaerobic dimethyl sulfoxide reductase chain ynfH (ynfH, b1590, UniProt P76173); also called DMSO reductase anchor subunit ynfH